A KEGG ortholog group

[Pathways]
  Cytokine-cytokine receptor interaction (map04060)
  TGF-beta signaling pathway (map04350)
  Signaling pathways regulating pluripotency of stem cells (map04550)
  map04900 (map04900)
  Fluid shear stress and atherosclerosis (map05418)

[Functional classification]
  KEGG Orthology (KO) > Brite Hierarchies > Protein families: metabolism > Protein kinases
  Enzymes > 2. Transferases > 2.7  Transferring phosphorus-containing groups > 2.7.11  Protein-serine/threonine kinases > 2.7.11.30  receptor protein serine/threonine kinase
  Protein kinases > Receptor serine/threonine kinases (RSTK): TKL group > TGFBR2 family [OT]

This ortholog is activin receptor type-2A.
KEGG ortholog K04670
Symbol: ACVR2A
EC: 2.7.11.30

[Genes in model organisms]
  Homo sapiens (human): ACVR2A
  Mus musculus (house mouse): Acvr2a
  Rattus norvegicus (rat): Acvr2a
  Danio rerio (zebrafish): acvr2ab, acvr2aa

[Cross-references]
  GO: 0016362

[References]
  Matzuk MM and Bradley A. Cloning of the human activin receptor cDNA reveals high evolutionary conservation. Biochim Biophys Acta 1130:105-8 (1992) PMID:1311955
